Succinic Acid
Mus musculus, Comparative Toxicogenomics Database, MeSH D019802

Succinic Acid binds to protein:
- Slc13a3 (PMID 12397032)

Interactions in context:
- IDO1 protein affects the reaction [[APP protein mutant form co-treated with PSEN1 protein mutant form] results in decreased abundance of Succinic Acid] (PMID 39172838)
- PF-06840003 inhibits the reaction [[APP protein mutant form co-treated with PSEN1 protein mutant form] results in decreased abundance of Succinic Acid] (PMID 39172838)
- ERCC6 gene mutant form results in increased abundance of Succinic Acid (PMID 25440059)
- LEPR affects the abundance of Succinic Acid (PMID 20567778)
- [Glycerol co-treated with Succinic Acid co-treated with Glucose-6-Phosphate co-treated with Pantothenic Acid co-treated with Niacinamide] results in increased expression of NR4A1 mRNA (PMID 20505214)
- SLCO1A4 protein affects the abundance of Succinic Acid (PMID 21561886)

Effects on cell and tissue processes:
- celastrol inhibits the reaction [[Dietary Fats affects dicarboxylic acid metabolic process] which results in increased abundance of Succinic Acid], in Quadriceps Muscle (PMID 35679966)
- [Dietary Fats affects dicarboxylic acid metabolic process] which results in increased abundance of Succinic Acid, in Quadriceps Muscle (PMID 35679966)
- [2-chloroethyl ethyl sulfide affects metabolic process] which results in increased abundance of Succinic Acid, in Plasma (PMID 34534560)
- Anabasine inhibits the reaction [Succinic Acid results in increased positive regulation of mitochondrial ATP synthesis coupled electron transport], in Brain, Mitochondria (PMID 34089800)
- Anabasine inhibits the reaction [[Succinic Acid results in increased positive regulation of mitochondrial ATP synthesis coupled electron transport] which results in increased positive regulation of mitochondrial membrane potential], in Brain, Mitochondria (PMID 34089800)
- Antimycin A inhibits the reaction [Succinic Acid results in increased positive regulation of mitochondrial ATP synthesis coupled electron transport], in Brain, Mitochondria (PMID 34089800)
- Antimycin A inhibits the reaction [[Succinic Acid results in increased positive regulation of mitochondrial ATP synthesis coupled electron transport] which results in increased positive regulation of mitochondrial membrane potential], in Brain, Mitochondria (PMID 34089800)
- Nicotine inhibits the reaction [Succinic Acid results in increased positive regulation of mitochondrial ATP synthesis coupled electron transport], in Brain, Mitochondria (PMID 34089800)
- Nicotine inhibits the reaction [[Succinic Acid results in increased positive regulation of mitochondrial ATP synthesis coupled electron transport] which results in increased positive regulation of mitochondrial membrane potential], in Brain, Mitochondria (PMID 34089800)
- Succinic Acid results in increased positive regulation of mitochondrial ATP synthesis coupled electron transport, in Mitochondria, Liver (PMID 22095756)
- Succinic Acid results in increased positive regulation of mitochondrial ATP synthesis coupled electron transport, in Brain, Mitochondria (PMID 34089800)
- [Succinic Acid results in increased positive regulation of mitochondrial ATP synthesis coupled electron transport] which results in increased positive regulation of mitochondrial membrane potential, in Brain, Mitochondria (PMID 34089800)
- Succinic Acid results in increased positive regulation of mitochondrial membrane potential, in Mitochondria, Liver (PMID 22095756)
- Butylhydroxybutylnitrosamine promotes the reaction [Succinic Acid results in increased positive regulation of oxygen metabolic process], in Mitochondria, Liver (PMID 22095756)
- Butylhydroxybutylnitrosamine promotes the reaction [[Succinic Acid results in increased positive regulation of oxygen metabolic process] which results in increased reduction of Oxygen], in Mitochondria, Liver (PMID 22095756)
- Succinic Acid results in increased positive regulation of oxygen metabolic process, in Mitochondria, Liver (PMID 22095756)
- [Succinic Acid results in increased positive regulation of oxygen metabolic process] which results in increased reduction of Oxygen, in Mitochondria, Liver (PMID 22095756)
- [cyanoginosin LR affects regulation of metabolic process] which results in increased abundance of Succinic Acid, in Serum (PMID 26984711)
- [cyanoginosin LR affects regulation of metabolic process] which results in increased abundance of Succinic Acid, in Liver (PMID 26984711)
- [aristolochic acid I affects regulation of primary metabolic process] which affects the abundance of Succinic Acid, in Testis (PMID 31009690)
- [[bisphenol A co-treated with sodium arsenite] affects regulation of primary metabolic process] which results in decreased abundance of Succinic Acid, in Serum (PMID 30208560)
- [diosbulbin B results in increased response to chemical] which results in decreased abundance of Succinic Acid, in Liver (PMID 32148032)
- [ferrostatin-1 affects response to paracetamol] which results in increased abundance of Succinic Acid, in Hepatocytes, Cell Line, Tumor (PMID 34401974)
- [[2-chloro-N-(4-chlorobiphenyl-2-yl)nicotinamide co-treated with Captan co-treated with Chlorpyrifos co-treated with thiacloprid co-treated with Thiophanate co-treated with Ziram] affects succinate metabolic process] which results in decreased abundance of Succinic Acid, in Feces (PMID 32745781)
- [bisphenol S affects succinate metabolic process] which results in decreased abundance of Succinic Acid, in Liver (PMID 31778932)
- [Doxorubicin affects succinate metabolic process] which affects the abundance of Succinic Acid, in Serum (PMID 36587877)
- [Doxorubicin affects succinate metabolic process] which results in increased abundance of Succinic Acid, in Heart (PMID 36100043)
- [Endosulfan affects succinate metabolic process] which results in increased abundance of Succinic Acid, in Testis (PMID 30502743)
- fuzi drug herbal affects the reaction [[Doxorubicin affects succinate metabolic process] which affects the abundance of Succinic Acid], in Serum (PMID 36587877)
- [Huang Qi co-treated with fuzi drug herbal] affects the reaction [[Doxorubicin affects succinate metabolic process] which affects the abundance of Succinic Acid], in Serum (PMID 36587877)
- [[Pyridostigmine Bromide co-treated with Permethrin] affects tricarboxylic acid cycle] which results in decreased abundance of Succinic Acid, in Brain (PMID 27984134)
